GR 113808
Homo sapiens, Comparative Toxicogenomics Database, MeSH C082871

GR 113808 binds to protein:
- HTR4 (PMID 11020291)

Effects on cell and tissue processes:
- GR 113808 inhibits the reaction [[cilostamide results in increased susceptibility to psilocin] which results in increased heart contraction], in Heart Atria, Cells, Cultured (PMID 38876450)
